A simplified narrative scenario model of uncontrolled dysregulated DAMP-promoted pathways in light of the exposome and AOP concepts
Role of Damage-Associated Molecular Patterns in Light of Modern Environmental Research: A Tautological Approach. Walter Gottlieb Land. Int J Environ Res. 2020 Aug 9 :1-22. PMC7415330, F8

Schematic representation of a simplified narrative scenario model of uncontrolled dysregulated DAMP-promoted pathways in light of the exposome and AOP concepts. The figure illustrates the sequelae of key events proposed to leading to cancer, reflecting the adverse outcome. The stress/injury → DAMP-promoted, dysregulated pathways leading to immune diseases start with the sequelae of events (MIE → KE3→n) as described for the controlled pathway (Fig. ). However, instead of proceeding to homeostatic events, the DAMP-induced pathways now provoke “pathogenic” KEs key events resulting in an adverse outcome in terms of cancer. The triggering “aberrant” event is the fifth KE that refers to (uncontrolled) chronic inflammation as characterized by the failure of an inflammation-resolution response. However, the exact mechanisms underlying chronic inflammatory microenvironment-promoted carcinogenesis are not fully understood. AO adverse outcome, cell./hum. cellular/humoral, DAMPs damage-associated molecular patterns, KE key event, KER key event relationship, MAMPs microbe-associated molecular patterns, MIE molecular initiating event, PRMs pattern recognition molecules, SAMPs suppressing DAMPs.Sources: Balkwill and Mantovani (), Hecht (), Grivennikov et al. (), Ben-Neriah and Karin (), Wang et al. () and Zhang and Xu ()
